Kinetic measurements of one enzymatic reaction
Ovis aries: L-iditol 2-dehydrogenase (EC 1.1.1.14), SORD (P07846). Source: Substrate specificity of sheep liver sorbitol dehydrogenase (PMID 9461546).
  - forward direction; tissue liver; pH 9.9, 23.5 °C; kcat 7.8 s^-1, concentration(3-Deoxysorbitol) 0.0001 to 0.0348 M, concentration(NAD+) 0.001 M, Km(3-Deoxysorbitol) 0.0069 M, kcat/Km(3-Deoxysorbitol) 1.13e+06 M^-1 s^-1
  - forward direction; tissue liver; pH 7.4, 23.5 °C; concentration(3-Deoxysorbitol) 0.0015 to 0.0375 M, kcat/Km(3-Deoxysorbitol) 6e+05 M^-1 s^-1, kcat 4.5 s^-1, concentration(NAD+) 0.001 M, Km(3-Deoxysorbitol) 0.0075 M

Reaction: NAD+ + 3-Deoxysorbitol <-> Unknown + NADH + H+ (SABIO-RK)